Transcription factor: EGR1 (early growth response 1)
Organism: Homo sapiens
Source: TRRUST v2
Content: regulatory links found by sentence-based text mining and checked by hand

Activated targets (43):
- ABCB1 (ATP binding cassette subfamily B member 1): PMID 11488907, 7565762, 10392899, 10860921
- ACE (angiotensin I converting enzyme): PMID 12433834, 14679188
- ATF3 (activating transcription factor 3): PMID 21205742, 16489044
- BCAR1 (BCAR1 scaffold protein, Cas family member): PMID 22431919
- CCND1 (cyclin D1): PMID 11502738, 20590664
- CDK5R1 (cyclin dependent kinase 5 regulatory subunit 1): PMID 15289351
- CDKN1A (cyclin dependent kinase inhibitor 1A): PMID 12690110
- CHGA (chromogranin A): PMID 12456801
- CYP2B6 (cytochrome P450 family 2 subfamily B member 6): PMID 18303024
- EAPP (E2F associated phosphoprotein): PMID 18588995
- EGFR (epidermal growth factor receptor): PMID 11830539
- EP300 (EP300 lysine acetyltransferase): PMID 18798221, 20414733, 15635605
- FGF2 (fibroblast growth factor 2): PMID 8702507
- FN1 (fibronectin 1): PMID 15608673, 9933644, 10783396
- GDF15 (growth differentiation factor 15): PMID 17715378, 14662774
- HIF1A (hypoxia inducible factor 1 subunit alpha): PMID 18506761
- HPSE (heparanase): PMID 15709168, 16007175, 17656651, 20403028
- HYAL1 (hyaluronidase 1): PMID 18718911
- IGF2 (insulin like growth factor 2): PMID 8634146, 10606246, 11336542, 9610618
- IL3 (interleukin 3): PMID 8035792
- LDLR (low density lipoprotein receptor): PMID 12235180, 12947119
- LHB (luteinizing hormone subunit beta): PMID 10319325, 19106114
- LMTK2 (lemur tail kinase 2): PMID 15289351
- MMP14 (matrix metallopeptidase 14): PMID 17158885
- NAB2 (NGFI-A binding protein 2): PMID 16260776, 20506119
- PCSK2 (proprotein convertase subtilisin/kexin type 2): PMID 9359835
- PDGFB (platelet derived growth factor subunit B): PMID 16092976
- PDGFC (platelet derived growth factor C): PMID 15247255
- PLAU (plasminogen activator, urokinase): PMID 21283769
- PLAUR (plasminogen activator, urokinase receptor): PMID 21283769
- PTEN (phosphatase and tensin homolog): PMID 17516844, 20514024, 20959484
- PTGES (prostaglandin E synthase): PMID 21983014
- RBL2 (RB transcriptional corepressor like 2): PMID 22431919
- SLC4A2 (solute carrier family 4 member 2): PMID 22228178, 23121767
- SLC9A3 (solute carrier family 9 member A3): PMID 16464174
- SOD1 (superoxide dismutase 1): PMID 9867871
- STIM1 (stromal interaction molecule 1): PMID 20123987
- SYN1 (synapsin I): PMID 8195167
- TCF4 (transcription factor 4): PMID 18798221
- TMPO (thymopoietin): PMID 19747485
- TNF (tumor necrosis factor): PMID 10913190, 14767560
- TP53 (tumor protein p53): PMID 9242687
- UBE2S (ubiquitin conjugating enzyme E2 S): PMID 18780286

Repressed targets (11):
- FCER2 (Fc epsilon receptor II): PMID 9300687
- FAS (Fas cell surface death receptor): PMID 9300687
- MYB (MYB proto-oncogene, transcription factor): PMID 7559553
- WNT4 (Wnt family member 4): PMID 18281035, 21436631
- TNFSF10 (TNF superfamily member 10): PMID 17932312
- CXCL8 (C-X-C motif chemokine ligand 8): PMID 15517885, 19837667
- AR (androgen receptor): PMID 15517885
- PTGS2 (prostaglandin-endoperoxide synthase 2): PMID 15517885
- KLK3 (kallikrein related peptidase 3): PMID 15517885
- IL6 (interleukin 6): PMID 15517885
- HSD11B2 (hydroxysteroid 11-beta dehydrogenase 2): PMID 15659537

Targets reported both ways (3):
- ALOX5 (arachidonate 5-lipoxygenase): PMID 9062372, 15517885, 10436859
- FAP (fibroblast activation protein alpha): PMID 20515787
- VEGFA (vascular endothelial growth factor A): PMID 20489156, 15517885, 9049304

Targets, direction not stated (31):
- IL2 (interleukin 2): PMID 12560487
- ACHE (acetylcholinesterase (Yt blood group)): PMID 7559515
- CD28 (CD28 molecule): PMID 10510368
- CACNA1H (calcium voltage-gated channel subunit alpha1 H): PMID 22431737
- PPARG (peroxisome proliferator activated receptor gamma): PMID 12011097
- AKR1B1 (aldo-keto reductase family 1 member B): PMID 12890669
- F3 (coagulation factor III, tissue factor): PMID 10707957, 8576248
- CCND2 (cyclin D2): PMID 20590664
- TGFBR2 (transforming growth factor beta receptor 2): PMID 10982796
- FLT1 (fms related receptor tyrosine kinase 1): PMID 10828020
- IMPDH2 (inosine monophosphate dehydrogenase 2): PMID 7896827
- STMN1 (stathmin 1): PMID 19786090
- PTP4A1 (protein tyrosine phosphatase 4A1): PMID 9988683
- FASLG (Fas ligand): PMID 14563113
- TP73 (tumor protein p73): PMID 16990849
- TFPI2 (tissue factor pathway inhibitor 2): PMID 12757776
- SYN2 (synapsin II): PMID 7592648
- LTB (lymphotoxin beta): PMID 8786306
- TH (tyrosine hydroxylase): PMID 20124442
- DMRT1 (doublesex and mab-3 related transcription factor 1): PMID 11870074
- TOE1 (target of EGR1, exonuclease): PMID 19508870
- PSEN2 (presenilin 2): PMID 14585504
- GDNF (glial cell derived neurotrophic factor): PMID 9729303
- SPRY1 (sprouty RTK signaling antagonist 1): PMID 21826097
- IL2RB (interleukin 2 receptor subunit beta): PMID 9199305
- POR (cytochrome p450 oxidoreductase): PMID 10864447
- IFNG (interferon gamma): PMID 8900159
- SOX18 (SRY-box transcription factor 18): PMID 20054233
- GGPS1 (geranylgeranyl diphosphate synthase 1): PMID 21983072
- NFKB1 (nuclear factor kappa B subunit 1): PMID 10671503
- TBXA2R (thromboxane A2 receptor): PMID 18698092
